Organism: Thermotoga neapolitana (strain ATCC 49049 / DSM 4359 / NBRC 107923 / NS-E)

Sub-pathway: dimethylallyl diphosphate from (2E)-4-hydroxy-3-methylbutenyl diphosphate
Step 1 of 1: 4-hydroxy-3-methylbut-2-enyl diphosphate reductase, gene ispH (CTN_1049), UniProt B9K8E2, EC 1.17.7.4
  isopentenyl diphosphate + 2 oxidized [2Fe-2S]-[ferredoxin] + H2O = (2E)-4-hydroxy-3-methylbut-2-enyl diphosphate + 2 reduced [2Fe-2S]-[ferredoxin] + 2 H(+) [RHEA:24488]
  dimethylallyl diphosphate + 2 oxidized [2Fe-2S]-[ferredoxin] + H2O = (2E)-4-hydroxy-3-methylbut-2-enyl diphosphate + 2 reduced [2Fe-2S]-[ferredoxin] + 2 H(+) [RHEA:24825]
  Cofactors: [4Fe-4S] cluster
  Evidence for the pathway: by sequence model

Pathway: dimethylallyl diphosphate biosynthesis (isoprenoid biosynthesis) in Thermotoga neapolitana (strain ATCC 49049 / DSM 4359 / NBRC 107923 / NS-E).
